Candidate Homo sapiens genes, from OCR of the figure and alias matching: BECN1, PRKAA1, PRKAA2, PRKAB1, PRKAB2, PRKAG1, PRKAG2, PRKAG3, CAMK1, CAMKK2

Caption: Figure 2. The different mechanisms by which autophagy is controlled by intracellular Ca2+-signaling events. (Left) In basal conditions, constitutive Ins(1,4,5)P3R-mediated Ca2+ release toward mitochondria enhances mitochondrial ATP production, inhibiting autophagy through inactivation of AMPK. This Ca2+ signal can be abrogated by Xestospongin B, but not by BAPTA. (Middle) Upon addition of Ca2+-mobilizing agents, like thapsigargin, the ER Ca2+ store is emptied and the cytosolic [Ca2+] gradually increases. The latter activates autophagy through a pathway putatively involving CaMKKβ and AMPK. Right: Upon rapamycin treatment or after nutrient starvation, the Ins(1,4,5)P3R becomes sensitized through the recruitment of Beclin 1 and the increased ER Ca2+-store content, both enhancing Ins(1,4,5)P3R-mediated Ca2+signaling, thereby stimulating autophagy. These Ca2+ signals are not only suppressed by Xestospongin B but also by BAPTA, implying these occur outside the ER-mitochondria microdomains. The target may hence be cytosolic and localized at the ER (e.g., CaMKI) or may be connected with the lysosomes.
Paper: Intracellular Ca2+ signaling. Jean-Paul Decuypere, et al. Commun Integr Biol. 2013 Sep 1;6(5):e25429. PMC3829968, F2
Pathway figure: Intracellular Ca2+ signaling
